Caption: Model of the regulatory network in early gynoecium development. This regulatory network integrates the results that SPT, an important player of gynoecium development, enables cytokinin signaling in the medial domain of the young gynoecium by activating the transcription of type-B ARR genes (at least ARR1 and ARR12; likely ARR1 directly and ARR12 indirectly), which proteins become active upon phosphorylation because of a phosphorelay cascade initiated when cytokinin is present, and then together activate auxin biosynthesis (TAA1) and transport important (PIN) for growth. It is likely that SPT also affects other components of the cytokinin signaling pathway (indicated by gray arrows). Solid black arrows indicate a positive regulation and a T-bar indicates a repression function, a broken black arrow indicates possible positive regulation by auxin, a double arrowhead indicates phosphorylation, purple arrows indicate possible auxin flow; CK, cytokinin; P, phosphate group.
Paper: The bHLH transcription factor SPATULA enables cytokinin signaling, and both activate auxin biosynthesis and transport genes at the medial domain of the gynoecium. J. Irepan Reyes-Olalde, et al. PLoS Genet. 2017 Apr;13(4):e1006726. PMC5400277, F7
Pathway figure: The bHLH transcription factor SPATULA enables cytokinin signaling, and both activate auxin biosynthesis and transport genes at the medial domain of the gynoecium
